# FBXW10B
Organism: Homo sapiens
Identifier: O95170
Protein name: F-box and WD repeat domain containing protein 10B

Regulation collected from pathway and interaction resources:
1. E2F4 (Transcription factor E2F4) regulates transcription of FBXW10B [HTRIdb; PMID 17531812]
2. FOXP3 (Forkhead box protein P3) regulates transcription of FBXW10B [HTRIdb; PMID 20554955]